MNXR111575: R07992

Reaction: (S)-homoeriodictyol = homoeriodictyol chalcone
Mass and charge balanced.
Compounds:
- (S)-homoeriodictyol (MNXM5783; chebi:74960), C16H14O6, charge 0, SMILES COC1=C(O)C=CC([C@@H]2CC(=O)C3=C(C=C(O)C=C3O)O2)=C1
- homoeriodictyol chalcone (MNXM5784; chebi:80485), C16H14O6, charge 0, SMILES COC1=C(O)C=CC(/C=C/C(=O)C2=C(O)C=C(O)C=C2O)=C1

The same reaction in each source database:
- KEGG R07992: Homoeriodictyol chalcone <=> Homoeriodictyol
- ModelSEED rxn07782 (R07992): H+ + Homoeriodictyol chalcone = Homoeriodictyol
